Candidate Homo sapiens genes, from OCR of the figure and alias matching: GIN1, MTOR, APRT

Caption: The de novo purine nucleotide biosynthetic pathway including the steps from phosphoribosyl pyrophosphate (PRPP) to IMP is shown. Reactions 1, 4, and 8 are catalyzed by glutamine phosphoribosylpyrophosphate amidotransferase, formylglycinamide ribonucleotide synthase, and adenylosuccinate lyase, respectively. Reactions 2, 3 and 5 are catalyzed by the trifunctional glycinamide ribonucleotide (GAR) formyltransferase (GARFTase) which contains GAR synthase (reaction 2), GAR formyltransferase (GARFTase; reaction 3) and 5-aminoimidazole ribonucleotide synthase (reaction 5) activities. Reactions 6 and 7 are catalyzed by the bifunctional phosphoribosylaminoimidazole carboxylase/phosphoribosylaminoimidazole succinocarboxamide synthetase enzyme, which contains carboxyaminoimidazole ribonucleotide synthase (reaction 6) and 5-aminoimidazole-4-(N-succinylocarboxamide) ribonucleotide synthase (reaction 7) activities. Reactions 9 and 10 are catalyzed by 5-aminoimidazole-4-carboxamide ribonucleotide formyltransferase (AICARFTase)/IMP cyclohydrolase that catalyzes the last two steps in the pathway for de novo synthesis of IMP. Folate-dependent reactions (reactions 3 and 9) in which 10-formyl tetrahydrofolate (THF) serves as the one-carbon donor are catalyzed by GARFTase and AICARFTase. 5-Aminoimidazole-4-carboxamide (AICA) and AICA ribonucleoside (AICAR) can be metabolized to 5-aminoimidazole-4-carboxamide ribonucleotide monophosphate (ZMP) by either adenine phosphoribosyl transferase (APRT) or adenosine kinase (AK), thus circumventing the reaction catalyzed by GARFTase. The activation of AMPK that results in inhibition of mTOR is also depicted. Abbreviations: AICAR, 5-aminoimidazole-4-carboxamide ribonucleoside; FGAR, formyl glycinamide ribonucleotide; FAICAR, formyl 5-aminoimidazole-4-carboxamide ribonucleotide; MP, monophosphate.
Paper: Discovery of 5-substituted pyrrolo[2,3-d]pyrimidine antifolates as dual acting inhibitors of glycinamide ribonucleotide formyltransferase and 5-aminoimidazole-4-carboxamide ribonucleotide formyltransferase in de novo purine nucleotide biosynthesis: implications of inhibiting 5-aminoimidazole-4-carboxamide ribonucleotide formyltransferase to AMPK activation and anti-tumor activity. Shermaine Mitchell-Ryan, et al. J Med Chem. ;56(24):10016-10032. PMC3917155, Figure 4
Pathway figure: Inhibiting 5-aminoimidazole-4-carboxamide ribonucleotide formyltransferase to AMPK activation and anti-tumor activity
